Pathway: NAD(+) biosynthesis
Organism: Latilactobacillus sakei subsp. sakei (strain 23K) (Lactobacillus sakei subsp. sakei)

Class: Cofactor biosynthesis

Sub-pathway: NAD(+) from deamido-NAD(+) (ammonia route)
Step 1 of 1: NH(3)-dependent NAD(+) synthetase, gene nadE (LCA_1569), UniProt Q38VA7, EC 6.3.1.5
  deamido-NAD(+) + NH4(+) + ATP = AMP + diphosphate + NAD(+) + H(+) [RHEA:21188]
  Function: Catalyzes the ATP-dependent amidation of deamido-NAD to form NAD. Uses ammonia as a nitrogen source.
  Evidence for the pathway: by sequence model
